ModelSEED biochemistry: compounds

Metolcarb (cpd20009): formula C9H11NO2, charge 0, mass 165.0; SMILES CNC(=O)Oc1cccc(C)c1; InChIKey VOEYXMAFNDNNED-UHFFFAOYSA-N; synonyms MTMC; Tsumacide; KEGG C18747
Nabam (cpd20010): formula C4H6N2Na2S4, charge 0; SMILES S=C([S-])NCCN=C([S-])S.[Na+].[Na+]; InChIKey UQJQVUOTMVCFHX-UHFFFAOYSA-L; KEGG C18748
Naled (cpd20011): formula C4H7Br2Cl2O4P, charge 0, mass 380.0; SMILES COP(=O)(OC)OC(Br)C(Cl)(Cl)Br; InChIKey BUYMVQAILCEWRR-UHFFFAOYSA-N; KEGG C18749
2-Napthyloxyacetic acid (cpd20012): formula C12H9O3, charge -1, mass 202.0; SMILES O=C([O-])COc1ccc2ccccc2c1; InChIKey RZCJYMOBWVJQGV-UHFFFAOYSA-M; KEGG C18750
Nitrapyrin (cpd20013): formula C6H3Cl4N, charge 0, mass 229.0; SMILES Clc1cccc(C(Cl)(Cl)Cl)n1; InChIKey DCUJJWWUNKIJPH-UHFFFAOYSA-N; synonyms 2-chloro-6-(trichloromethyl)pyridine; Dowco-163; N-serve; N-serve nitrogen stabilizer; alpha,alpha,alpha,6-tetrachloro-2-picoline; KEGG C18751; MetaCyc NITRAPYRIN
Octhilinone (cpd20014): formula C11H19NOS, charge 0, mass 213.0; SMILES CCCCCCCCn1sccc1=O; InChIKey JPMIIZHYYWMHDT-UHFFFAOYSA-N; KEGG C18752
Oxadixyl (cpd20015): formula C14H18N2O4, charge 0, mass 278.0; SMILES COCC(=O)N(c1c(C)cccc1C)N1CCOC1=O; InChIKey UWVQIROCRJWDKL-UHFFFAOYSA-N; KEGG C18753
Captafol (cpd20016): formula C10H9Cl4NO2S, charge 0, mass 347.0; SMILES Oc1c2c(c(O)n1SC(Cl)(Cl)C(Cl)Cl)CC=CC2; InChIKey VTIICEULKUFPJJ-UHFFFAOYSA-N; KEGG C18754
Pebulate (cpd20017): formula C10H21NOS, charge 0, mass 203.0; SMILES CCCCN(CC)C(=O)SCCC; InChIKey SGEJQUSYQTVSIU-UHFFFAOYSA-N; KEGG C18755
Phosmet (cpd20018): formula C11H12NO4PS2, charge 0, mass 317.0; SMILES COP(=S)(OC)SCN1C(=O)c2ccccc2C1=O; InChIKey LMNZTLDVJIUSHT-UHFFFAOYSA-N; KEGG C18756
Phoxim (cpd20019): formula C12H15N2O3PS, charge 0, mass 298.0; SMILES CCOP(=S)(OCC)O/N=C(\C#N)c1ccccc1; InChIKey ATROHALUCMTWTB-WYMLVPIESA-N; KEGG C18757
Piperophos (cpd20020): formula C14H28NO3PS2, charge 0, mass 353.0; SMILES CCCOP(=S)(OCCC)SCC(=O)N1CCCCC1C; InChIKey UNLYSVIDNRIVFJ-UHFFFAOYSA-N; KEGG C18758
Propachlor (cpd20021): formula C11H14ClNO, charge 0, mass 211.0; SMILES CC(C)N(C(=O)CCl)c1ccccc1; InChIKey MFOUDYKPLGXPGO-UHFFFAOYSA-N; synonyms 2-chloro-N-isopropylacetanilide; KEGG C18759; MetaCyc CPD-9378
Prosulfocarb (cpd20022): formula C14H21NOS, charge 0, mass 251.0; SMILES CCCN(CCC)C(=O)SCc1ccccc1; InChIKey NQLVQOSNDJXLKG-UHFFFAOYSA-N; KEGG C18760
Pyrazophos (cpd20023): formula C14H20N3O5PS, charge 0, mass 373.0; SMILES CCOC(=O)c1cn2nc(OP(=S)(OCC)OCC)cc2nc1C; InChIKey JOOMJVFZQRQWKR-UHFFFAOYSA-N; KEGG C18761
Pyridafenthion (cpd20024): formula C14H17N2O4PS, charge 0, mass 340.0; SMILES CCOP(=S)(OCC)Oc1ccc(=O)n(-c2ccccc2)n1; InChIKey CXJSOEPQXUCJSA-UHFFFAOYSA-N; synonyms Pyridaphenthion; KEGG C18762
Quizalofop (cpd20025): formula C17H12ClN2O4, charge -1, mass 344.0; SMILES CC(Oc1ccc(Oc2cnc3cc(Cl)ccc3n2)cc1)C(=O)[O-]; InChIKey ABOOPXYCKNFDNJ-UHFFFAOYSA-M; KEGG C18763
Quizalofop-P-tefuryl (cpd20026): formula C22H21ClN2O5, charge 0, mass 428.0; SMILES CC(Oc1ccc(Oc2cnc3cc(Cl)ccc3n2)cc1)C(=O)OCC1CCCO1; InChIKey BBKDWPHJZANJGB-UHFFFAOYSA-N; KEGG C18764
Sodium chlorate (cpd20027): formula ClNaO3, charge 0; SMILES [Na+].O=[Cl-](=O)=O; InChIKey YZHUMGUJCQRKBT-UHFFFAOYSA-M; KEGG C18765
Sulfluramid (cpd20028): formula C10H5F17NO2S, charge -1, mass 526.0; SMILES CC[N-]S(=O)(=O)C(F)(F)C(F)(F)C(F)(F)C(F)(F)C(F)(F)C(F)(F)C(F)(F)C(F)(F)F; InChIKey GZYUVBCGSYCWQB-UHFFFAOYSA-N; KEGG C18766
2,3,6-TBA (cpd20029): formula C7H2Cl3O2, charge -1, mass 224.0; SMILES O=C([O-])c1c(Cl)ccc(Cl)c1Cl; InChIKey XZIDTOHMJBOSOX-UHFFFAOYSA-M; synonyms 2,3,6-Trichlorobenzoic acid; KEGG C18767
Terbumeton (cpd20030): formula C10H19N5O, charge 0, mass 225.0; SMILES CCNc1nc(NC(C)(C)C)nc(OC)n1; InChIKey BCQMBFHBDZVHKU-UHFFFAOYSA-N; KEGG C18768
Tralkoxydim (cpd20031): formula C20H26NO3, charge -1, mass 329.0; SMILES CCO/N=C(\CC)[C-]1C(=O)CC(c2c(C)cc(C)cc2C)CC1=O; InChIKey UHXWGHSBAAFZHY-LTGZKZEYSA-N; KEGG C18769
Triazamate (cpd20032): formula C13H22N4O3S, charge 0, mass 314.0; SMILES CCOC(=O)CSc1nc(C(C)(C)C)nn1C(=O)N(C)C; InChIKey NKNFWVNSBIXGLL-UHFFFAOYSA-N; KEGG C18770
XMC (cpd20033): formula C10H13NO2, charge 0, mass 179.0; SMILES CNC(=O)Oc1cc(C)cc(C)c1; InChIKey CVQODEWAPZVVBU-UHFFFAOYSA-N; synonyms 3,5-Xylyl methylcarbamate; Cosban; KEGG C18771
Alloxydim (cpd20034): formula C17H24NO5, charge -1, mass 323.0; SMILES C=CCO/N=C(\CCC)[C-]1C(=O)CC(C)(C)C(C(=O)OC)C1=O; InChIKey OKIPHDACSUKOQK-WOJGMQOQSA-N; KEGG C18772
Ammonium sulfamate (cpd20035): formula H6N2O3S, charge 0; SMILES NS(=O)(=O)[O-].[NH4+]; InChIKey GEHMBYLTCISYNY-UHFFFAOYSA-N; KEGG C18773
Ancymidol (cpd20036): formula C15H16N2O2, charge 0, mass 256.0; SMILES COc1ccc(C(O)(c2cncnc2)C2CC2)cc1; InChIKey HUTDUHSNJYTCAR-UHFFFAOYSA-N; synonyms A-rest solution; ancymidole; cyclopropyl(4-methoxyphenyl)pyrimidin-5-ylmethanol; reducymol; KEGG C18774; MetaCyc CPD-4022
Benazolin (cpd20037): formula C9H5ClNO3S, charge -1, mass 243.0; SMILES O=C([O-])Cn1c(=O)sc2cccc(Cl)c21; InChIKey HYJSGOXICXYZGS-UHFFFAOYSA-M; KEGG C18775
Bupirimate (cpd20038): formula C13H24N4O3S, charge 0, mass 316.0; SMILES CCCCc1c(C)nc(NCC)nc1OS(=O)(=O)N(C)C; InChIKey DSKJPMWIHSOYEA-UHFFFAOYSA-N; KEGG C18776
Chlorimuron (cpd20039): formula C13H9ClN4O6S, charge -2, mass 386.0; SMILES COc1cc(Cl)nc(NC(=O)[N-]S(=O)(=O)c2ccccc2C(=O)[O-])n1; InChIKey SWYFZSBPQRGVBE-UHFFFAOYSA-L; KEGG C18777
Clopyralid (cpd20041): formula C6H2Cl2NO2, charge -1, mass 191.0; SMILES O=C([O-])c1nc(Cl)ccc1Cl; InChIKey HUBANNPOLNYSAD-UHFFFAOYSA-M; synonyms 3,6-Dichloro-2-pyridinecarboxylic acid; KEGG C18779
Cycloate (cpd20042): formula C11H21NOS, charge 0, mass 215.0; SMILES CCSC(=O)N(CC)C1CCCCC1; InChIKey DFCAFRGABIXSDS-UHFFFAOYSA-N; KEGG C18780
Diafenthiuron (cpd20043): formula C23H32N2OS, charge 0, mass 384.0; SMILES CC(C)c1cc(Oc2ccccc2)cc(C(C)C)c1NC(=S)NC(C)(C)C; InChIKey WOWBFOBYOAGEEA-UHFFFAOYSA-N; KEGG C18781
Dichlormid (cpd20044): formula C8H11Cl2NO, charge 0, mass 207.0; SMILES C=CCN(CC=C)C(=O)C(Cl)Cl; InChIKey YRMLFORXOOIJDR-UHFFFAOYSA-N; KEGG C18782
Dimefuron (cpd20045): formula C15H19ClN4O3, charge 0, mass 338.0; SMILES CN(C)C(=O)Nc1ccc(-n2nc(C(C)(C)C)oc2=O)c(Cl)c1; InChIKey DHWRNDJOGMTCPB-UHFFFAOYSA-N; KEGG C18783
Dimethirimol (cpd20046): formula C11H19N3O, charge 0, mass 209.0; SMILES CCCCc1c(C)nc(N(C)C)[nH]c1=O; InChIKey CJHXCRMKMMBYJQ-UHFFFAOYSA-N; KEGG C18784
Dinitramine (cpd20047): formula C11H13F3N4O4, charge 0, mass 322.0; SMILES CCN(CC)c1c([N+](=O)[O-])cc(C(F)(F)F)c(N)c1[N+](=O)[O-]; InChIKey OFDYMSKSGFSLLM-UHFFFAOYSA-N; KEGG C18785
Dodemorph (cpd20048): formula C18H36NO, charge 1, mass 281.0; SMILES CC1C[NH+](C2CCCCCCCCCCC2)CC(C)O1; InChIKey JMXKCYUTURMERF-UHFFFAOYSA-O; KEGG C18786
Fenpropimorph (cpd20049): formula C20H34NO, charge 1, mass 303.0; SMILES CC(Cc1ccc(C(C)(C)C)cc1)C[NH+]1C[C@@H](C)O[C@@H](C)C1; InChIKey RYAUSSKQMZRMAI-ALOPSCKCSA-O; KEGG C18787; MetaCyc CPD-9543
Flamprop-M (cpd20050): formula C16H12ClFNO3, charge -1, mass 321.0; SMILES C[C@H](C(=O)[O-])N(C(=O)c1ccccc1)c1ccc(F)c(Cl)c1; InChIKey YQVMVCCFZCMYQB-SNVBAGLBSA-M; KEGG C18788
Fosamine (cpd20051): formula C3H7NO4P, charge -1, mass 153.0; SMILES CCOP(=O)([O-])C(N)=O; InChIKey UCHDFLNGIZUADY-UHFFFAOYSA-M; KEGG C18789
tau-Fluvalinate (cpd20052): formula C26H22ClF3N2O3, charge 0, mass 502.0; SMILES CC(C)[C@@H](Nc1ccc(C(F)(F)F)cc1Cl)C(=O)OC(C#N)c1cccc(Oc2ccccc2)c1; InChIKey INISTDXBRIBGOC-XMMISQBUSA-N; KEGG C18790
Halofenozide (cpd20053): formula C18H19ClN2O2, charge 0, mass 330.0; SMILES CC(C)(C)N(NC(=O)c1ccc(Cl)cc1)C(=O)c1ccccc1; InChIKey CNKHSLKYRMDDNQ-UHFFFAOYSA-N; KEGG C18791
Methyldymron (cpd20054): formula C17H20N2O, charge 0, mass 268.0; SMILES CN(C(=O)NC(C)(C)c1ccccc1)c1ccccc1; InChIKey FMINYZXVCTYSNY-UHFFFAOYSA-N; KEGG C18792
Metobromuron (cpd20055): formula C9H11BrN2O2, charge 0, mass 259.0; SMILES CON(C)C(=O)Nc1ccc(Br)cc1; InChIKey WLFDQEVORAMCIM-UHFFFAOYSA-N; KEGG C18793; MetaCyc CPD-23260; reaction: H2O + Metobromuron => CO2 + N,O-dimethylhydroxylamine + 4-bromoaniline (rxn59762)
Monolinuron (cpd20056): formula C9H11ClN2O2, charge 0, mass 214.0; SMILES CON(C)C(=O)Nc1ccc(Cl)cc1; InChIKey LKJPSUCKSLORMF-UHFFFAOYSA-N; KEGG C18794; MetaCyc CPD-23261; reaction: H2O + Monolinuron => CO2 + 4-Chloroaniline + N,O-dimethylhydroxylamine (rxn60526)
MGK 264 (cpd20057): formula C17H25NO2, charge 0, mass 275.0; SMILES CCCCC(CC)Cn1c(O)c2c(c1O)C1C=CC2C1; InChIKey CDLBFJPSMMOYOX-UHFFFAOYSA-N; synonyms N-Octylbicycloheptene dicarboximide; KEGG C18795
(S)-Hydroxynitrile (cpd20059): formula C2HNOR2, charge 0; SMILES *C(*)(O)C#N; synonyms (S)-Cyanohydrin; KEGG C18797; reaction: H+ + (S)-Hydroxynitrile <=> HCN + RCHO (rxn16200)
Ofurace (cpd20062): formula C14H16ClNO3, charge 0, mass 281.0; SMILES Cc1cccc(C)c1N(C(=O)CCl)C1CCOC1=O; InChIKey OWDLFBLNMPCXSD-UHFFFAOYSA-N; KEGG C18800
Penconazole (cpd20063): formula C13H15Cl2N3, charge 0, mass 283.0; SMILES CCCC(Cn1cncn1)c1ccc(Cl)cc1Cl; InChIKey WKBPZYKAUNRMKP-UHFFFAOYSA-N; KEGG C18801
Pyridate (cpd20064): formula C19H23ClN2O2S, charge 0, mass 378.0; SMILES CCCCCCCCSC(=O)Oc1cc(Cl)nnc1-c1ccccc1; InChIKey JTZCTMAVMHRNTR-UHFFFAOYSA-N; KEGG C18803
Pyrifenox (cpd20065): formula C14H12Cl2N2O, charge 0, mass 294.0; SMILES CO/N=C(/Cc1cccnc1)c1ccc(Cl)cc1Cl; InChIKey CKPCAYZTYMHQEX-JXAWBTAJSA-N; KEGG C18804
Pyrithiobac-sodium (cpd20066): formula C13H10ClN2NaO4S, charge 0; SMILES COc1cc(OC)nc(Sc2cccc(Cl)c2C(=O)[O-])n1.[Na+]; InChIKey CNILNQMBAHKMFS-UHFFFAOYSA-M; synonyms Pyrithiobac sodium; KEGG C18805
Quinclorac (cpd20067): formula C10H4Cl2NO2, charge -1, mass 241.0; SMILES O=C([O-])c1c(Cl)ccc2cc(Cl)cnc12; InChIKey FFSSWMQPCJRCRV-UHFFFAOYSA-M; KEGG C18806
Spirotetramat (cpd20068): formula C21H27NO5, charge 0, mass 373.0; SMILES CCOC(=O)OC1=C(c2cc(C)ccc2C)C(=O)N[C@]12CC[C@@H](OC)CC2; InChIKey CLSVJBIHYWPGQY-GGYDESQDSA-N; KEGG C18807
TCA-sodium (cpd20069): formula C2Cl3NaO2, charge 0; SMILES O=C([O-])C(Cl)(Cl)Cl.[Na+]; InChIKey SAQSTQBVENFSKT-UHFFFAOYSA-M; synonyms Trichloroacetic acid sodium; KEGG C18808
Temefos (cpd20070): formula C16H20O6P2S3, charge 0, mass 466.0; SMILES COP(=S)(OC)Oc1ccc(Sc2ccc(OP(=S)(OC)OC)cc2)cc1; InChIKey WWJZWCUNLNYYAU-UHFFFAOYSA-N; synonyms Temephos; KEGG C18809
Terbuthylazine (cpd20071): formula C9H16ClN5, charge 0, mass 229.0; SMILES CCNc1nc(Cl)nc(NC(C)(C)C)n1; InChIKey FZXISNSWEXTPMF-UHFFFAOYSA-N; KEGG C18810
Terbutryn (cpd20072): formula C10H19N5S, charge 0, mass 241.0; SMILES CCNc1nc(NC(C)(C)C)nc(SC)n1; InChIKey IROINLKCQGIITA-UHFFFAOYSA-N; KEGG C18811
Thidiazuron (cpd20073): formula C9H7N4OS, charge -1, mass 220.0; SMILES O=C([N-]c1cnns1)Nc1ccccc1; InChIKey DVWJCFICNIKVBM-UHFFFAOYSA-M; synonyms 1-phenyl-3-(1,2,3-thiadiazol-5-yl)urea; TDZ; KEGG C18812; MetaCyc THIDIAZURON
Tri-allate (cpd20074): formula C10H16Cl3NOS, charge 0, mass 303.0; SMILES CC(C)N(C(=O)SCC(Cl)=C(Cl)Cl)C(C)C; InChIKey MWBPRDONLNQCFV-UHFFFAOYSA-N; synonyms Triallate; KEGG C18813
Trietazine (cpd20075): formula C9H16ClN5, charge 0, mass 229.0; SMILES CCNc1nc(Cl)nc(N(CC)CC)n1; InChIKey HFBWPRKWDIRYNX-UHFFFAOYSA-N; KEGG C18814
Triticonazole (cpd20076): formula C17H20ClN3O, charge 0, mass 317.0; SMILES CC1(C)CC/C(=C/c2ccc(Cl)cc2)C1(O)Cn1cncn1; InChIKey PPDBOQMNKNNODG-ZROIWOOFSA-N; KEGG C18815
Cryolite (cpd20077): formula AlF6Na3, charge 0; SMILES [F][Al-3]([F])([F])([F])([F])[F].[Na+].[Na+].[Na+]; InChIKey REHXRBDMVPYGJX-UHFFFAOYSA-H; synonyms Aluminum sodium fluoride; KEGG C18816
Cinosulfuron (cpd20079): formula C15H18N5O7S, charge -1, mass 413.0; SMILES COCCOc1ccccc1S(=O)(=O)[N-]C(=O)Nc1nc(OC)nc(OC)n1; InChIKey WMLPCIHUFDKWJU-UHFFFAOYSA-M; KEGG C18818
Cloxyfonac-sodium (cpd20080): formula C9H8ClNaO4, charge 0; SMILES O=C([O-])COc1ccc(Cl)cc1CO.[Na+]; InChIKey KJBSWAMTBIEBMP-UHFFFAOYSA-M; KEGG C18819
Dichlofluanid (cpd20081): formula C9H11Cl2FN2O2S2, charge 0, mass 332.0; SMILES CN(C)S(=O)(=O)N(SC(F)(Cl)Cl)c1ccccc1; InChIKey WURGXGVFSMYFCG-UHFFFAOYSA-N; KEGG C18820
Diclosulam (cpd20082): formula C13H10Cl2FN5O3S, charge 0, mass 405.0; SMILES CCOc1nc(F)cc2nc(S(=O)(=O)Nc3c(Cl)cccc3Cl)nn12; InChIKey QNXAVFXEJCPCJO-UHFFFAOYSA-N; KEGG C18821